Organism: Homo sapiens

Regulation collected from pathway and interaction resources:
RAC1 (Ras-related C3 botulinum toxin substrate 1) activates [this complex] [KEGG-MEDICUS, SIGNOR; PMID 27871158]
Signalling regulators without a cited paper, each activates [this complex]: ARF1 [KEGG-MEDICUS]

Intercellular roles and location: intracellular

Target: ABI1+BRK1+CYFIP1+NCKAP1+WASF2
Identifier: complex of Q7L576_Q8IZP0_Q8WUW1_Q9Y2A7_Q9Y6W5